Lipoprotein biosynthesis (signal peptide cleavage) in Bifidobacterium longum (strain NCC 2705)

Class: Protein modification

Member: Lipoprotein signal peptidase, gene lspA (BL0122), UniProt Q8G7W3, EC 3.4.23.36
  Release of signal peptides from bacterial membrane prolipoproteins. Hydrolyzes -Xaa-Yaa-Zaa-|-(S,diacylglyceryl)Cys-, in which Xaa is hydrophobic (preferably Leu), and Yaa (Ala or Ser) and Zaa (Gly or Ala) have small, neutral side chains.
  Location: Cell membrane; Multi-pass membrane protein
  Evidence for the pathway: by sequence model
